Organism: Rattus norvegicus
Source: PhosphoSitePlus regulatory sites

Modified sites with a known effect (2):
- S179 phosphorylation: PCLPGPPsPASDTES | process: transcription, induced; cell growth, altered | PMID 19365559
- S208 phosphorylation: SPLSDPSsPSASEDF | process: transcription, induced; cell growth, altered | PMID 19365559

Protein: Neurog1 (neurogenin 1)
Protein type: Cell development/differentiation; DNA-binding; Transcription factor
UniProt: P70595
